Organism: Caenorhabditis elegans

Components:
- ift-74 (UniProt A0A2C9C2L6)
- ift-81 (UniProt A8DYR7)
- osm-5 (UniProt G5ED37)
- osm-6 (UniProt G5EDF6)
- che-2 (UniProt G5EGF0)
- dyf-6 (Intraflagellar transport protein 46 homolog, UniProt Q0G838)
- dyf-11 (UniProt Q17595)
- osm-1 (Intraflagellar transport protein osm-1, UniProt Q22830)
- dyf-3 (Clusterin-associated protein 1 homolog, UniProt Q6I6D4)
- dyf-1 (Tetratricopeptide repeat protein 30 homolog, UniProt Q8I7G4)
- ift-20 (Intraflagellar transport protein 20 homolog, UniProt Q8TA52)
- che-13 (Intraflagellar transport protein che-13, UniProt Q93833)
- dyf-13 (Intraflagellar transport protein 56 homolog, UniProt Q95QT8)
- ifta-2 (Intraflagellar transport associated protein 2, UniProt Q9XUC2)

Evidence: biological system reconstruction evidence based on inference from background scientific knowledge used in manual assertion (ECO:0005547)
References: PMID 28479320

Complex: Intraflagellar transport complex B
Complex Portal accession: CPX-1290
Also called: IFT-B complex

IFT particles, composed of the IFT-A (CPX-1289) and IFT-B complexes, enable bidirectional motility along axoneme microtubules essential for the formation (ciliogenesis) and maintenance of cilia that assemble within a membrane projection from the cell surface. Outward or anterograde movement from the cell body to the ciliary tip is powered by kinesin-2 while the inward or retrograde movement back to the cell body is powered by cytoplasmic Dynein-2 motor. May be required for ciliary entrance and transport of specific ciliary cargo proteins such as che-3 (Q19542) which are related to motility.

Properties: IFT particles form from the IFT-A and IFT-B sub-complexes.

Gene Ontology: cilium assembly (GO:0060271); intraciliary transport particle B (GO:0030992); intraciliary transport (GO:0042073); cilium (GO:0005929)